MNXR116702: reaction in the MetaNetX namespace

Reaction: 2 sulfate (MNXM58) + kappa-carrageenose (MNXM738557) = mu-carrageenan (MNXM732155) + O2 (MNXM735438)
Not balanced or not checked.
Compounds:
- sulfate (MNXM58; chebi:16189), O4S, charge -2, SMILES O=S(=O)([O-])[O-]
- kappa-carrageenose (MNXM738557; metacycM:kappa-Carrageenan), C24H34O25S2*2, charge -2, SMILES [*]O[C@H]1O[C@@H]2CO[C@H]([C@H]1O)[C@H]2O[C@@H]1O[C@H](CO)[C@H](OS(=O)(=O)[O-])[C@H](O[C@H]2O[C@@H]3CO[C@H]([C@H]2O)[C@H]3O[C@@H]2O[C@H](CO)[C@H](OS(=O)(=O)[O-])[C@H](O[*])[C@H]2O)[C@H]1O
- mu-carrageenan (MNXM732155; metacycM:mu-Carrageenan), C24H36O33S4*2, charge -4, SMILES [*]O[C@H]1O[C@H](COS(=O)(=O)[O-])[C@H](O[C@@H]2O[C@H](CO)[C@H](OS(=O)(=O)[O-])[C@H](O[C@H]3O[C@H](COS(=O)(=O)[O-])[C@H](O[C@@H]4O[C@H](CO)[C@H](OS(=O)(=O)[O-])[C@H](O[*])[C@H]4O)[C@H](O)[C@H]3O)[C@H]2O)[C@H](O)[C@H]1O
- O2 (MNXM735438; chebi:15379), O2, charge 0, SMILES O=O

The same reaction in each source database:
- MetaCyc RXN-11100: mu-carrageenan + dioxygen => kappa-carrageenose + 2 sulfate + 2 H+
